Chorismate biosynthesis in Salmonella arizonae (strain ATCC BAA-731 / CDC346-86 / RSK2980)

Class: Metabolic intermediate biosynthesis

Sub-pathway: chorismate from D-erythrose 4-phosphate and phosphoenolpyruvate
Step 2 of 7: 3-dehydroquinate synthase, gene aroB (SARI_04129), UniProt A9MMD9, EC 4.2.3.4
  7-phospho-2-dehydro-3-deoxy-D-arabino-heptonate = 3-dehydroquinate + phosphate [RHEA:21968]
  Cofactors: Co(2+), Zn(2+), NAD(+)
  Location: Cytoplasm
  Evidence for the pathway: by sequence model
Step 6 of 7: 3-phosphoshikimate 1-carboxyvinyltransferase, gene aroA (SARI_01985), UniProt A9MHX5, EC 2.5.1.19
  3-phosphoshikimate + phosphoenolpyruvate => 5-O-(1-carboxyvinyl)-3-phosphoshikimate + phosphate [RHEA:21256]
  Location: Cytoplasm
  Function: Catalyzes the transfer of the enolpyruvyl moiety of phosphoenolpyruvate (PEP) to the 5-hydroxyl of shikimate-3-phosphate (S3P) to produce enolpyruvyl shikimate-3-phosphate and inorganic phosphate.
  Evidence for the pathway: by sequence model
Step 7 of 7: Chorismate synthase, gene aroC (SARI_00516), UniProt A9MJ42, EC 4.2.3.5
  5-O-(1-carboxyvinyl)-3-phosphoshikimate = chorismate + phosphate [RHEA:21020]
  Cofactors: FMNH2
  Evidence for the pathway: by sequence model
